Relations of Homo sapiens RNF216 in Comparative Toxicogenomics Database, through Pathway Commons
Pathway Commons computed the links between genes from records about chemicals. Many just mean that two genes share a chemical or a treatment in the cited papers.

RNF216 is affected by (-)-epigallocatechin 3-gallate [PMID 22079256]; 4,4'-sulfonyldiphenol [PMID 31601247]; Arsenic [PMID 18414638, 25304211]; CGP 52608 [PMID 28238834]; Zinc deficiency [PMID 18593933]; atrazine [PMID 22378314]; benzo[a]pyrene [PMID 27901495]; butanal [PMID 26079696]; doxorubicin [PMID 29803840]; fulvestrant [PMID 31601247]; levonorgestrel [PMID 19074003]; pinostrobin [PMID 37777166]; potassium chromate [PMID 22079256]; sunitinib [PMID 31533062]; temozolomide [PMID 31758290]; testosterone undecanoate [PMID 19074003].
RNF216 is in a complex with RORA.